EC 2.5.1.76: cysteate synthase

Reaction catalysed:
- O-phospho-L-serine + sulfite + H(+) = L-cysteate + phosphate
Comments:
- It is highly specific for O-phospho-L-serine and sulfite.
- The reaction proceeds through a dehydroalanine (2-aminoacrylic acid) intermediate.
- The enzyme from Methanosarcina acetivorans is evolutionarily related to EC 4.2.3.1, but the reaction is more similar to that of EC 2.5.1.65.
Class: Transferases (EC 2.-.-.-) > Transferring alkyl or aryl groups, other than methyl groups (EC 2.5.-.-) > Transferring alkyl or aryl groups, other than methyl groups (EC 2.5.1.-)
Rhea reactions: O-phospho-L-serine + sulfite + H(+) = L-cysteate + phosphate (RHEA:26486)
Cofactors recorded on its proteins: pyridoxal 5'-phosphate (13)
Pathways recorded on its proteins:
- Cofactor biosynthesis; coenzyme M biosynthesis (12)
- Lipid metabolism (1)

Swiss-Prot proteins (13 in 13 organisms):
- Capnocytophaga ochracea (strain ATCC 27872 / DSM 7271 / CCUG 9716 / JCM 12966 / NCTC 12371 / SS31 / VPI 2845) (Bacteroides ochraceus): capA (C7M8J5)
- Methanocella arvoryzae (strain DSM 22066 / NBRC 105507 / MRE50): UNCMA_27800 (Q0W896)
- Methanocella paludicola (strain DSM 17711 / JCM 13418 / NBRC 101707 / SANAE): MCP_1992 (D1Z042)
- Methanococcoides burtonii (strain DSM 6242 / NBRC 107633 / OCM 468 / ACE-M): Mbur_1454 (Q12W15)
- Methanocorpusculum labreanum (strain ATCC 43576 / DSM 4855 / Z): Mlab_0503 (A2SQS1)
- Methanoculleus marisnigri (strain ATCC 35101 / DSM 1498 / JR1): Memar_0111 (A3CRP6)
- Methanoregula boonei (strain DSM 21154 / JCM 14090 / 6A8): Mboo_2116 (A7IA69)
- Methanosarcina acetivorans (strain ATCC 35395 / DSM 2834 / JCM 12185 / C2A): MA_3297 (Q8TKU7)
- Methanosarcina barkeri (strain Fusaro / DSM 804): Mbar_A3541 (Q465N2)
- Methanosarcina mazei (strain ATCC BAA-159 / DSM 3647 / Goe1 / Go1 / JCM 11833 / OCM 88) (Methanosarcina frisia): MM_0133 (Q8Q0K3)
- Methanosphaerula palustris (strain ATCC BAA-1556 / DSM 19958 / E1-9c): Mpal_2734 (B8GFW4)
- Methanospirillum hungatei JF-1 (strain ATCC 27890 / DSM 864 / NBRC 100397 / JF-1): Mhun_2977 (Q2FSC3)
- Methanothrix thermoacetophila (strain DSM 6194 / JCM 14653 / NBRC 101360 / PT) (Methanosaeta thermophila): Mthe_0680 (A0B6Z6)
